Organism: Streptococcus pyogenes serotype M3 (strain ATCC BAA-595 / MGAS315)

Sub-pathway: AMP from ADP
Step 1 of 1: Adenylate kinase, gene adk (SpyM3_0061), UniProt P0DB92, EC 2.7.4.3
  AMP + ATP = 2 ADP [RHEA:12973]
  Location: Cytoplasm
  Evidence for the pathway: by sequence model

Sub-pathway: AMP from adenine
Step 1 of 1: Adenine phosphoribosyltransferase, gene apt (SpyM3_0640), UniProt P0CZ62, EC 2.4.2.7
  AMP + diphosphate = 5-phospho-alpha-D-ribose 1-diphosphate + adenine [RHEA:16609]
  Location: Cytoplasm
  Evidence for the pathway: by sequence model

Pathway: AMP biosynthesis via salvage pathway (purine metabolism) in Streptococcus pyogenes serotype M3 (strain ATCC BAA-595 / MGAS315).
